Celecoxib
Cavia porcellus, Comparative Toxicogenomics Database, MeSH D000068579

Celecoxib results in increased expression of mRNA:
- DDIT3 (PMID 15131590)
